Organism: Homo sapiens

Regulation collected from pathway and interaction resources:
- FOXL2 (Forkhead box protein L2) activates [this gene product] [SPIKE; PMID 17360647, 19010791]
- Transcription factors without a cited paper, each regulates transcription of [this gene product]: FOXL2 [TFe, DoRothEA confidence A]

Intercellular roles and location: intracellular, transmembrane

Target: CH25H
Identifier: O95992
Protein name: Cholesterol 25-hydroxylase